Acyl-[acyl-carrier-protein]--UDP-N-acetylglucosamine O-acyltransferase (gene LPXA, UniProt A1A7M5, HMDBP13751); also called UDP-N-acetylglucosamine acyltransferase

Organism: Escherichia coli APEC O1
EC: 2.3.1.129
Specific function: Involved in the biosynthesis of lipid A, a phosphorylated glycolipid that anchors the lipopolysaccharide to the outer membrane of the cell.
Domains: Hexapep; (PF00132), Acetyltransf_11 (PF13720)

Associated metabolites
Lipopolysaccharide

Pathways
Cationic antimicrobial peptide (CAMP) resistance (map01503); lipid IV(A) biosynthesis; Lipopolysaccharide biosynthesis (map00540)

Gene Ontology
Biological process: lipid A biosynthetic process
Cellular component: cytoplasm
Molecular function: acyl-[acyl-carrier-protein]-UDP-N-acetylglucosamine O-acyltransferase activity

References
PMID 17293413